protosappanin A
Homo sapiens, Comparative Toxicogenomics Database, MeSH C090723

Protosappanin A binds to protein:
- ACSL4, FTH1 (PMID 38984448)

Protosappanin A results in increased expression of mRNA:
- RUNX2, SP7 (PMID 37664926)

Interactions in context:
- protosappanin A affects the reaction [MYH6 protein modified form affects the expression of CD86 protein] (PMID 31078745)
- protosappanin A inhibits the reaction [Lipopolysaccharides results in increased expression of CXCL8 mRNA] (PMID 37664926)
- [protosappanin A co-treated with MYH6 protein modified form] affects the expression of IFNG protein (PMID 31078745)
- [protosappanin A co-treated with MYH6 protein modified form] affects the expression of IL10 protein (PMID 31078745)
- protosappanin A inhibits the reaction [Lipopolysaccharides results in decreased expression of IL10 mRNA] (PMID 37664926)
- protosappanin A inhibits the reaction [Lipopolysaccharides results in increased secretion of IL1B protein] (PMID 37664926)
- protosappanin A inhibits the reaction [Lipopolysaccharides results in decreased secretion of IL4 protein] (PMID 37664926)

Effects on cell and tissue processes:
- [protosappanin A co-treated with MYH6 protein modified form] affects cellular respiration, in Blood, Dendritic Cells (PMID 31078745)
- [protosappanin A co-treated with MYH6 protein modified form] affects dendritic cell proliferation, in Blood, Dendritic Cells (PMID 31078745)
- [protosappanin A co-treated with MYH6 protein modified form] affects glycolytic process, in Blood, Dendritic Cells (PMID 31078745)
- protosappanin A results in increased positive regulation of ossification, in Periodontal Ligament, Stem Cells, Cells, Cultured (PMID 37664926)
